EC 1.1.1.301: D-arabitol-phosphate dehydrogenase (BRENDA)
Synonyms: APDH, arabitol phosphate dehydrogenase, atlD, D-arabitol 1-phosphate dehydrogenase, D-arabitol 5-phosphate dehydrogenase, D-arabitol phosphate dehydrogenase, D-arabitol-phosphate dehydrogenase
MetaCyc pathways: D-arabinitol degradation II; xylitol degradation II

Povelainen, M.; Eneyaskaya, E.V.; Kulminskaya, A.A.; Ivanen, D.R.; Kalkinnen, N.; Neustroev, K.N.; Miasnikov, A.N. Biochemical and genetic characterization of a novel enzyme of pentitol metabolism: D-arabitol-phosphate dehydrogenase (2003), Biochem. J., 371, 191-197.
Organisms: Enterococcus avium
Protein: Q8KQL2
Natural substrates and products: participates in arabitol catabolism via the arabitol phosphate route
Substrates and products: D-arabitol 1-phosphate + NAD+ <=> D-xylulose 5-phosphate + NADH + H+; D-arabitol 1-phosphate + NADP+ <=> D-xylulose 5-phosphate + NADPH + H+; D-arabitol 5-phosphate + NAD+ -> D-ribulose 5-phosphate + NADH + H+; D-arabitol 5-phosphate + NADP+ -> D-ribulose 5-phosphate + NADPH + H+; no activity with: xylitol 5-phosphate, D-sorbitol, D-mannitol, xylitol, erythrose 4-phosphate and ribose 5-phosphate. APDH kinetics are consistent with a ternary-complex mechanism
Cofactors: NAD+ (the rates of both reductive and oxidative reactions with NAD+ and NADH as cofactors are about 14 times higher than with NADP+ and NADPH); NADH (the rates of both reductive and oxidative reactions with NAD+ and NADH as cofactors are about 14 times higher than with NADP+ and NADPH); NADP+ (the rates of both reductive and oxidative reactions with NAD+ and NADH as cofactors are about 14 times higher than with NADP+ and NADPH); NADPH (the rates of both reductive and oxidative reactions with NAD+ and NADH as cofactors are about 14 times higher than with NADP+ and NADPH)
Metals and ions: Mn2+ (required. Pure APDH contains 4.05 ions of Mn2+); no requirement for Zn2+
Inhibitors (-): EDTA (xylulose 5-phosphate does not protect the enzyme from EDTA inactivation. Addition of Mn2+ at concentrations of up to 2 mM results in complete reactivation of APDH); Hg2+ (2 mM, complete inactivation); PHMB (2 mM, complete inactivation); Zn2+ (2 mM, complete inactivation)
KM: 0.021 mM for NADH (20°C, pH 7.2, cosubstrate: D-xylulose 5-phosphate); 0.23 mM for D-xylulose 5-phosphate (20°C, pH 7.2, cofactor: NADH); 0.24 mM for NADPH (20°C, pH 7.2, cosubstrate: D-xylulose 5-phosphate); 0.63 mM for D-arabitol 5-phosphate (20°C, pH 8.5, cofactor: NAD+); 0.65 mM for D-xylulose 5-phosphate (20°C, pH 7.2, cofactor NADPH); 0.71 mM for NAD+ (20°C, pH 8.5: cosubstrate: D-arabitol 5-phosphate); 0.8 mM for NAD+ (20°C, pH 8.5, cosubstrate: D-arabitol 1-phosphate); 2.7 mM for NADP+ (20°C, pH 8.5, cosubstrate: D-arabitol 1-phosphate); 2.9 mM for D-arabitol 1-phosphate (20°C, pH 8.5, cofactor: NAD+); 3.6 mM for D-arabitol 1-phosphate (20°C, pH 8.5, cofactor: NADP+)
Subunits: tetramer (4 * 41000, SDS-PAGE)
Molecular weight: 41000 Da (4 * 41000, SDS-PAGE); 160000 Da (non-denaturing PAGE)
pH optimum: 6.8-7.4 (reduction of D-xylulose 5-phosphate with NADH or NADPH); 8.3-8.6 (oxidation of D-arabitol 1-phosphate with NAD+ or NADP+)
pI: 6.4 (isoelectric focusing)
Names used: APDH; D-arabitol 1-phosphate dehydrogenase; D-arabitol 5-phosphate dehydrogenase; D-arabitol-phosphate dehydrogenase

Povelainen, M.; Miasnikov, A.N. Production of D-arabitol by a metabolic engineered strain of Bacillus subtilis (2006), Biotechnol. J., 1, 214-219.
Organisms: Enterococcus avium
Substrates and products: xylulose 5-phosphate + NADH -> D-arabitol 1-phosphate + NAD+
Cofactors: NADH
Cloning: expression in Bacillus subtilis. Expression of the D-arabitol phosphate dehydrogenase gene of Enterococcus avium in the D-ribulose- and D-xylulose-producing strain results in a strain of Bacillus subtilis capable of converting D-glucose to D-arabitol with a high yield (28%) and little by-product formation
Application: biotechnology (expression of the D-arabitol phosphate dehydrogenase gene of Enterococcus avium in the D-ribulose- and D-xylulose-producing strain results in a strain of Bacillus subtilis capable of converting D-glucose to D-arabitol with a high yield (28%) and little by-product formation)
Names used: APDH